Candidate Homo sapiens genes, from OCR of the figure and alias matching: STAR, CTNNB1, RS1, ATR, PCNA, SRC, BRAF, TSC2

Caption: (A) The generation of the average model. The set of <Wij> averaged over the Wij in all models provide the average network model. The signaling processes are explained through qualitative analysis of the average model and its functional subnetworks (see for quantitative analysis). (B) The average network model contains proteomic (white) and phenotypic nodes (orange) and the average signaling interactions (<Wij> > 0.2) over the model solutions. The edges between the BRAF, CRAF, TSC2, and AKTpT308 represent the cross-pathway interactions between the MAPK and PI3K/AKT pathways (see for analysis of edge distributions in the solution ensemble) (green edges: positive signed, red edges: negative signed interactions). (C) Cell cycle signaling subnetwork contains the interactions between the cyclins, CDKs, and other associated molecules (e.g., p27/Kip1). RBpS807 and cyclin D1 are the hub nodes in the subnetwork and connect multiple signaling entities. (D) ERK subnetwork. MEKpS217 is the critical hub in this pathway and links upstream BRAF and SRC to downstream effectors such as ERK phosphorylation. (E) In the PI3K/AKT subnetwork, the SRC nodes (i.e., phosphorylation, total level, activity) are upstream of PI3K and AKT (total level, AKTpS473 and AKTp308) and the AKT nodes are the major hubs. Downstream of AKT, the pathway branches to mTOR, P70S6K and S6 phosphorylation cascade and the GSK3β phosphorylation events. A negative edge originating from mTORpS2448 and acting on AKTpS473 presumably captures the well-defined negative feedback loop in the AKT pathway (). Note that nodes tagged with ‘a’ (e.g., aBRAFV600E) are activity nodes, which couple drug perturbations to proteomic changes.DOI: http://dx.doi.org/10.7554/eLife.04640.015
Paper: Perturbation biology nominates upstream–downstream drug combinations in RAF inhibitor resistant melanoma cells. Anil Korkut, et al. eLife. 2015;4:e04640. PMC4539601, F4
Pathway figure: Inferred network models capture oncogenic signaling pathways in melanoma
